A human signalling or metabolic network element (an asterisk marks a variant)

Definition
IL1 -> IL1R -> MYD88 -> IRAK1/4 -> TRAF6 -> TAB1/2/3 -> TAK1 -> MKK4/7 -> JNK -> AP1

Steps
1) IL1 (IL1A, IL1B) activates IL1R (IL1R1+IL1RAP).
2) IL1R activates MYD88.
3) MYD88 activates IRAK1/4 (IRAK1, IRAK4).
4) IRAK1/4 activates TRAF6.
5) TRAF6 activates TAB1/2/3 (TAB1, TAB2, TAB3).
6) TAB1/2/3 activates TAK1 (MAP3K7).
7) TAK1 activates MKK4/7 (MAP2K4, MAP2K7).
8) MKK4/7 activates JNK (MAPK8, MAPK9, MAPK10).
9) JNK activates AP1 ((FOS, JUN).

Genes
- IL1A; interleukin 1 alpha (GeneID 3552)
- IL1B; interleukin 1 beta (GeneID 3553)
- IL1R1; interleukin 1 receptor type 1 (GeneID 3554)
- IL1RAP; interleukin 1 receptor accessory protein (GeneID 3556)
- MYD88; myeloid differentiation primary response 88 (GeneID 4615)
- IRAK1; interleukin 1 receptor associated kinase 1 (GeneID 3654)
- IRAK4; interleukin 1 receptor associated kinase 4 (GeneID 51135)
- TRAF6; TNF receptor associated factor 6 (GeneID 7189)
- TAB1; TGF-beta activated kinase 1 (MAP3K7) binding protein 1 (GeneID 10454)
- TAB2; TGF-beta activated kinase 1/MAP3K7 binding protein 2 (GeneID 23118)
- TAB3; TGF-beta activated kinase 1 and MAP3K7 binding protein 3 (GeneID 257397)
- MAP3K7; mitogen-activated protein kinase kinase kinase 7 (GeneID 6885)
- MAP2K4; mitogen-activated protein kinase kinase 4 (GeneID 6416)
- MAP2K7; mitogen-activated protein kinase kinase 7 (GeneID 5609)
- MAPK8; mitogen-activated protein kinase 8 (GeneID 5599)
- MAPK9; mitogen-activated protein kinase 9 (GeneID 5601)
- MAPK10; mitogen-activated protein kinase 10 (GeneID 5602)
- FOS; Fos proto-oncogene, AP-1 transcription factor subunit (GeneID 2353)
- JUN; Jun proto-oncogene, AP-1 transcription factor subunit (GeneID 3725)

The network described above: IL1-IL1R-JNK signaling pathway
KEGG network element N00188, Homo sapiens
Type: Reference

Network maps
- MAPK signaling (nt06526)
- Other MAPK signaling (cancer) (nt06211)
- Kaposi sarcoma-associated herpesvirus (KSHV) (nt06164)

Pathways
- MAPK signaling pathway (hsa04010)

References
- Gaestel M et al. Targeting innate immunity protein kinase signalling in inflammation. Nat Rev Drug Discov 8:480-99 (2009) doi:10.1038/nrd2829
- Ajibade AA et al. Cell type-specific function of TAK1 in innate immune signaling. Trends Immunol 34:307-16 (2013) doi:10.1016/j.it.2013.03.007
- Sakai A et al. Glucocorticoids synergize with IL-1beta to induce TLR2 expression via MAP Kinase Phosphatase-1-dependent dual Inhibition of MAPK JNK and p38 in epithelial cells. BMC Mol Biol 5:2 (2004) doi:10.1186/1471-2199-5-2
- Turner MD et al. Cytokines and chemokines: At the crossroads of cell signalling and inflammatory disease. Biochim Biophys Acta 1843:2563-2582 (2014) doi:10.1016/j.bbamcr.2014.05.014
